Reaction: 1,2-Diacyl-sn-glycerol(20:5(5Z,8Z,11Z,14Z,17Z)/18:2(9Z,12Z)) + 4 S-adenosyl-L-methionine = Diacylglyceryl-N,N,N-trimethyl-beta-alanine (20:5(5Z,8Z,11Z,14Z,17Z)/18:2(9Z,12Z)) + S-methyl-5'-thioadenosine + 3 S-adenosyl-L-homocysteine
Not balanced or not checked.
Compounds:
- 1,2-Diacyl-sn-glycerol(20:5(5Z,8Z,11Z,14Z,17Z)/18:2(9Z,12Z)) (MNXM1091570; biggM:12dgr205n3182n6)
- S-adenosyl-L-methionine (MNXM1363767; chebi:59789), C15H23N6O5S, charge 1, SMILES C[S+](CC[C@H]([NH3+])C(=O)[O-])C[C@H]1O[C@@H](N2C=NC3=C2N=CN=C3N)[C@H](O)[C@@H]1O
- Diacylglyceryl-N,N,N-trimethyl-beta-alanine (20:5(5Z,8Z,11Z,14Z,17Z)/18:2(9Z,12Z)) (MNXM1092859; biggM:dgta205n3182n6)
- S-methyl-5'-thioadenosine (MNXM1101977; chebi:17509), C11H15N5O3S, charge 0, SMILES CSC[C@H]1O[C@@H](N2C=NC3=C2N=CN=C3N)[C@H](O)[C@@H]1O
- S-adenosyl-L-homocysteine (MNXM1102167; chebi:57856), C14H20N6O5S, charge 0, SMILES NC1=NC=NC2=C1N=CN2[C@@H]1O[C@H](CSCC[C@H]([NH3+])C(=O)[O-])[C@@H](O)[C@H]1O

The same reaction in each source database:
- BiGG: 5-Methylthioadenosine + 3 S-Adenosyl-L-homocysteine + 4 H+ + Diacylglyceryl-N,N,N-trimethyl-beta-alanine (20:5(5Z,8Z,11Z,14Z,17Z)/18:2(9Z,12Z)) = 4 S-Adenosyl-L-methionine + 1,2-Diacyl-sn-glycerol(20:5(5Z,8Z,11Z,14Z,17Z)/18:2(9Z,12Z))

Names: Betaine lipid synthase (20:5(5Z,8Z,11Z,14Z,17Z)/18:2(9Z,12Z))

Source identifiers: BiGG ACPT_EPA_LNA_c
MetaNetX MNXR154378
